Reaction: O2 + L-Tryptophanamide <-> H2O2 + alpha,beta-Didehydrotryptophanamide (SABIO-RK)
MetaNetX Reaction: MNXR133258

Chromobacterium violaceum: tryptophan alpha,beta-oxidase (EC 1.3.3.10). Source: L-tryptophan 2',3'-oxidase from Chromobacterium violaceum. Substrate specificity and mechanistic implications (PMID 7559518).
  - O2 + L-Tryptophanamide => alpha,beta-Didehydrotryptophanamide + H2O2; pH 5.5, 30 °C; Km(L-Tryptophanamide) 9.1e-06 ± 9e-07 M, kcat/Km(L-Tryptophanamide) 4e+12 M^-1 s^-1, concentration(unknown compound) 6.6e-09 M, kcat 35.6 ± 1.1 s^-1, concentration(L-Tryptophanamide) 0 to 4.3e-05 M